SynGO synapse annotation of Shisa6
GO-CAM causal activity model. Organism: Mus musculus.
Rationale: "Figure 5: Shisa6 decreases AMPAR deactivation rate and desensitization rate, enhances the steady-state current and slows recovery from desensitization." "Figure 6: Shisa6 prolongs synaptic AMPAR currents and reduces synaptic depression." "We identified Shisa6 as an intrinsic auxiliary subunit of AMPAR complexes in the mammalian brain with unique characteristics compared with the CKAMP44/Shisa9 member of this family (Supplementary Table 3). Physical association of Shisa6 with the pore-forming GluA proteins modulates receptor properties by slowing synaptic AMPAR current activation and desensitization. Shisa6 traps AMPARs at the postsynapse in vivo, slows desensitization kinetics and favours a sustained open state on prolonged activation. Together, these processes reduce short-term synaptic depression.". Experimental description: 24/01/2018 Pim - Over-expressed Shisa6 is of mouse species: "The full-length coding DNA for exon3-containing mouse Shisa6 was obtained from Genscript as a pENTR4 construct (" - Annotation to mouse was made based on the overexpressed protein in Fig.5 and use of mouse hippocampal brain slices for ephys
Gene products: Shisa6

Annotated activities:
1. activity of Shisa6 [PMID 26931375]
   part of: obsolete regulation of postsynaptic neurotransmitter receptor activity (occurs in glutamatergic synapse (part of hippocampal formation)) [PMID 26931375]